Organism: Aspergillus kawachii (strain NBRC 4308) (White koji mold) (Aspergillus awamori var. kawachi)

Member: Endo-1,4-beta-xylanase B, gene xlnB, UniProt P48824, EC 3.2.1.8
  Endohydrolysis of (1->4)-beta-D-xylosidic linkages in xylans.
  Location: Secreted
  Function: Endo-1,4-beta-xylanase involved in the hydrolysis of xylan, a major structural heterogeneous polysaccharide found in plant biomass representing the second most abundant polysaccharide in the biosphere, after cellulose.
Member: Endo-1,4-beta-xylanase A, gene xynA, UniProt P33559, EC 3.2.1.8
  Endohydrolysis of (1->4)-beta-D-xylosidic linkages in xylans.
  Location: Secreted
Member: Endo-1,4-beta-xylanase 3, gene xynC, UniProt P33557, EC 3.2.1.8
  Endohydrolysis of (1->4)-beta-D-xylosidic linkages in xylans.
  Location: Secreted

Pathway: xylan degradation (glycan degradation) in Aspergillus kawachii (strain NBRC 4308) (White koji mold) (Aspergillus awamori var. kawachi).
